Hormone signaling - Homo sapiens (human)
KEGG pathway hsa04081
Organism: Homo sapiens (human) (Eukaryotes > Animals > Mammals > Primates)
Class: Environmental Information Processing > Signaling molecules and interaction

Interactions and regulation
TRH activates TRHR.
TRHR activates GNB5 group (GNB5, GNA11, GNA15, GNAQ, GNB1, GNB2, GNB3, GNG3, GNG4, GNG5, GNG7, GNG10, GNG11, GNGT1, GNGT2, GNG13, GNG2, GNG12, GNB4, GNG8, GNA14).
GNB5 group activates PLCB1 group (PLCB1, PLCB2, PLCB3, PLCB4).
NPPA activates NPR1 and NPR3.
NPR1 activates 3',5'-Cyclic GMP.
3',5'-Cyclic GMP activates PRKG1/PRKG2.
NPR3 activates GNAI1 group (GNB5, GNAI1, GNAI2, GNAI3, GNAO1, GNB1, GNB2, GNB3, GNG3, GNG4, GNG5, GNG7, GNG10, GNG11, GNGT1, GNGT2, GNG13, GNG2, GNG12, GNB4, GNG8).
GNAI1 group inhibits ADCY1 group (ADCY1, ADCY2, ADCY3, ADCY5, ADCY6, ADCY7, ADCY8, ADCY9, ADCY4).
ADCY1 group activates 3',5'-Cyclic AMP.
3',5'-Cyclic AMP activates PRKACA/PRKACB/PRKACG.
Urodilatin activates NPR3 and NPR1.
GHRH activates GHRHR.
GHRHR activates GNAS group (GNB5, GNAS, GNB1, GNB2, GNB3, GNG3, GNG4, GNG5, GNG7, GNG10, GNG11, GNGT1, GNGT2, GNG13, GNG2, GNG12, GNB4, GNG8).
GNAS group activates ADCY1 group.
SST activates SSTR1 group (SSTR1, SSTR2, SSTR3, SSTR4, SSTR5).
SSTR1 group activates GNAI1 group.
GNRH1/GNRH2 activates GNRHR.
GNRHR activates GNB5 group and GNAS group.
UCN3 group (UCN3, CRH, UCN, UCN2) activates CRHR1/CRHR2.
CRHR1/CRHR2 activates GNB5 group, GNAI1 group and GNAS group.
NPPB activates NPR1 and NPR3.
NPPC activates NPR2 and NPR3.
NPR2 activates 3',5'-Cyclic GMP.
L-Noradrenaline/L-Adrenaline activates ADRA1D/ADRA1B/ADRA1A, ADRA2A/ADRA2B/ADRA2C and ADRB1/ADRB2/ADRB3.
ADRB1/ADRB2/ADRB3 activates GNAS group and GNAI1 group.
ADRA2A/ADRA2B/ADRA2C activates GNAI1 group.
ADRA1D/ADRA1B/ADRA1A activates GNB5 group.
HCRT activates HCRTR1/HCRTR2.
HCRTR1/HCRTR2 activates GNB5 group and GNAS group.
PRLH activates PRLHR.
PRLHR activates GNB5 group and GNAI1 group.
AGT activates AGTR1 and AGTR2.
AGTR2 activates GNAI1 group.
GNAI1 group activates NOS1.
AGTR1 activates GNB5 group.
HAMP inhibits SLC40A1.
Dopamine activates DRD1/DRD5, DRD2/DRD3/DRD4 and the complex of DRD1 + DRD2.
DRD2/DRD3/DRD4 activates GNAI1 group.
DRD1/DRD5 activates GNAS group.
DRD1 activates GNB5 group.
DRD1 binds DRD2.
PMCH activates MCHR1/MCHR2.
MCHR1/MCHR2 activates GNB5 group and GNAI1 group.
OXT activates OXTR.
OXTR activates GNB5 group.
AVP activates AVPR1A/AVPR1B and AVPR2.
AVPR2 activates GNB5 group.
AVPR1A/AVPR1B activates GNAS group.
IGF1/IGF2 activates IGF1R.
IGF1R activates IRS1/IRS4/IRS2.
IRS1/IRS4/IRS2 activates PIK3CA group (PIK3CA, PIK3CB, PIK3CD, PIK3R1, PIK3R2, PIK3R3, P3R3URF-PIK3R3).
INS activates INSR.
INSR activates IRS1/IRS4/IRS2.
GCG activates GCGR.
GCGR activates GNAS group and GNB5 group.
PDYN/PENK/PNOC activates OPRD1 group (OPRD1, OPRK1, OPRL1, OPRM1).
OPRD1 group activates GNB5 group and GNAI1 group.
CGA/TSHB activates TSHR.
TSHR activates GNAS group and GNB5 group.
CSH1 group (CSH1, CSH2, CSHL1, GH1, GH2) activates GHR.
GHR activates JAK2.
JAK2 activates STAT5A/STAT5B.
beta-Endorphin activates OPRD1 group.
IAPP activates RAMP2 group (RAMP2, RAMP1, RAMP3, CALCR).
RAMP2 group activates GNAS group.
EPO activates EPOR.
EPOR activates JAK2.
GHRL activates GHSR.
GHSR activates GNAS group and GNB5 group.
CGA/FSHB activates FSHR.
FSHR activates GNAS group.
3',5'-Cyclic AMP activates RAPGEF3/RAPGEF4.
CGA/LHB activates LHCGR.
LHCGR activates GNAS group and GNB5 group.
alpha-Melanotropin/beta-Melanotropin/gamma-Melanotropin activates MC1R group (MC1R, MC2R, MC3R, MC4R, MC5R).
MC1R group activates GNAS group, GNAI1 group and GNB5 group.
Corticotropin activates MC1R group.
GAST activates CCKBR.
CCKBR activates GNB5 group and GNA13 group (GNA13, GNB5, GNA12, GNB1, GNB2, GNB3, GNG3, GNG4, GNG5, GNG7, GNG10, GNG11, GNGT1, GNGT2, GNG13, GNG2, GNG12, GNB4, GNG8).
GNA13 group activates RHOA.
GUCA2A/GUCA2B activates GUCY2C.
GUCY2C activates 3',5'-Cyclic GMP.
CCK activates CCKAR/CCKBR.
CCKAR/CCKBR activates GNB5 group and GNA13 group.
GIP activates GIPR.
GIPR activates GNAS group.
PRL activates PRLR.
PRLR activates JAK2.
JAK2 activates STAT3/STAT5A/STAT5B.
Triiodothyronine activates THRA/THRB.
VIP activates VIPR1/VIPR2.
VIPR1/VIPR2 activates GNAS group, GNAI1 group and GNB5 group.
Glucagon-like peptide 1 activates GLP1R.
GLP1R activates GNAS group and GNB5 group.
CALCA/CALCB activates CALCR.
CALCR activates GNAS group, GNAI1 group and GNB5 group.
Triiodothyronine activates ITGAV/ITGB3.
ITGAV/ITGB3 activates PLCB1 group and SRC.
Thyroxine activates ITGAV/ITGB3.
Calcitonin gene-related peptide 1/Calcitonin gene-related peptide 2 activates CALCR.
MLN activates MLNR.
AMH activates AMHR2.
AMHR2 activates SMAD1/SMAD5/SMAD9.
AMHR2 binds BMPR1A/BMPR1B/ACVR1.
SMAD1/SMAD5/SMAD9 activates SMAD4.
Estradiol-17beta activates ESR1/ESR2 and GPER1.
GPER1 activates GNAS group.
ESR1/ESR2 activates SRC.
SRC activates PIK3CA group.
PTH activates PTH1R.
PTH1R activates GNB5 group and GNAS group.
PTHLH activates PTH1R.
ADIPOQ activates ADIPOR1/ADIPOR2.
ADIPOR1/ADIPOR2 activates APPL1.
APPL1 activates STK11.
LEP activates LEPR.
LEPR activates JAK2.
THPO activates MPL.
MPL activates JAK2.

Genes
RAMP2 (10266): receptor activity modifying protein 2 [K08448]
RAMP1 (10267): receptor activity modifying protein 1 [K08447]
RAMP3 (10268): receptor activity modifying protein 3 [K08449]
RAPGEF3 (10411): Rap guanine nucleotide exchange factor 3 [K08014]
GNA13 (10672): G protein subunit alpha 13 [K04639]
GNB5 (10681): G protein subunit beta 5 [K04539]
ADCY1 (107): adenylate cyclase 1 [K08041; EC 4.6.1.1]
ADCY2 (108): adenylate cyclase 2 [K08042; EC 4.6.1.1]
CGA (1081): glycoprotein hormones, alpha polypeptide [K08522]
ADCY3 (109): adenylate cyclase 3 [K08043; EC 4.6.1.1]
P3R3URF-PIK3R3 (110117499): P3R3URF-PIK3R3 readthrough [K02649]
RAPGEF4 (11069): Rap guanine nucleotide exchange factor 4 [K04351]
ADCY5 (111): adenylate cyclase 5 [K08045; EC 4.6.1.1]
ADCY6 (112): adenylate cyclase 6 [K08046; EC 4.6.1.1]
ADCY7 (113): adenylate cyclase 7 [K08047; EC 4.6.1.1]
ADCY8 (114): adenylate cyclase 8 [K08048; EC 4.6.1.1]
UCN3 (114131): urocortin 3 [K05257]
ADCY9 (115): adenylate cyclase 9 [K08049; EC 4.6.1.1]
SLC16A10 (117247): solute carrier family 16 member 10 [K08187]
CRH (1392): corticotropin releasing hormone [K05256]
CRHR1 (1394): corticotropin releasing hormone receptor 1 [K04578]
CRHR2 (1395): corticotropin releasing hormone receptor 2 [K04579]
CSH1 (1442): chorionic somatomammotropin hormone 1 [K05438]
CSH2 (1443): chorionic somatomammotropin hormone 2 [K05438]
CSHL1 (1444): chorionic somatomammotropin hormone like 1 [K05438]
ADRA1D (146): adrenoceptor alpha 1D [K04137]
ADRA1B (147): adrenoceptor alpha 1B [K04136]
ADRA1A (148): adrenoceptor alpha 1A [K04135]
ADRA2A (150): adrenoceptor alpha 2A [K04138]
ADRA2B (151): adrenoceptor alpha 2B [K04139]
ADRA2C (152): adrenoceptor alpha 2C [K04140]
ADRB1 (153): adrenoceptor beta 1 [K04141]
ADRB2 (154): adrenoceptor beta 2 [K04142]
ADRB3 (155): adrenoceptor beta 3 [K04143]
DIO1 (1733): iodothyronine deiodinase 1 [K01562; EC 1.21.99.4]
DIO2 (1734): iodothyronine deiodinase 2 [K17904; EC 1.21.99.4]
DRD1 (1812): dopamine receptor D1 [K04144]
DRD2 (1813): dopamine receptor D2 [K04145]
DRD3 (1814): dopamine receptor D3 [K04146]
DRD4 (1815): dopamine receptor D4 [K04147]
DRD5 (1816): dopamine receptor D5 [K05840]
AGT (183): angiotensinogen [K09821]
AGTR1 (185): angiotensin II receptor type 1 [K04166]
AGTR2 (186): angiotensin II receptor type 2 [K04167]
ADCY4 (196883): adenylate cyclase 4 [K08044; EC 4.6.1.1]
EPO (2056): erythropoietin [K05437]
EPOR (2057): erythropoietin receptor [K05079]
ESR1 (2099): estrogen receptor 1 [K08550]
ESR2 (2100): estrogen receptor 2 [K08551]
PLCB1 (23236): phospholipase C beta 1 [K05858; EC 3.1.4.11]
FSHB (2488): follicle stimulating hormone subunit beta [K05250]
FSHR (2492): follicle stimulating hormone receptor [K04247]
GAST (2520): gastrin [K13768]
APPL1 (26060): adaptor protein, phosphotyrosine interacting with PH domain and leucine zipper 1 [K08733]
GCG (2641): glucagon [K05259]
GCGR (2642): glucagon receptor [K04583]
AMH (268): anti-Mullerian hormone [K04665]
GH1 (2688): growth hormone 1 [K05438]
GH2 (2689): growth hormone 2 [K05438]
AMHR2 (269): anti-Mullerian hormone receptor type 2 [K04672; EC 2.7.11.30]
GHR (2690): growth hormone receptor [K05080]
GHRH (2691): growth hormone releasing hormone [K05260]
GHRHR (2692): growth hormone releasing hormone receptor [K04584]
GHSR (2693): growth hormone secretagogue receptor [K04284]
GIP (2695): gastric inhibitory polypeptide [K05258]
GIPR (2696): gastric inhibitory polypeptide receptor [K04580]
GLP1R (2740): glucagon like peptide 1 receptor [K04581]
GNA11 (2767): G protein subunit alpha 11 [K04635]
GNA12 (2768): G protein subunit alpha 12 [K04346]
GNA15 (2769): G protein subunit alpha 15 [K04637]
GNAI1 (2770): G protein subunit alpha i1 [K04630]
GNAI2 (2771): G protein subunit alpha i2 [K04630]
GNAI3 (2773): G protein subunit alpha i3 [K04630]
GNAO1 (2775): G protein subunit alpha o1 [K04534]
GNAQ (2776): G protein subunit alpha q [K04634]
GNAS (2778): GNAS complex locus [K04632]
GNB1 (2782): G protein subunit beta 1 [K04536]
GNB2 (2783): G protein subunit beta 2 [K04537]
GNB3 (2784): G protein subunit beta 3 [K07825]
GNG3 (2785): G protein subunit gamma 3 [K04540]
GNG4 (2786): G protein subunit gamma 4 [K04541]
GNG5 (2787): G protein subunit gamma 5 [K04542]
GNG7 (2788): G protein subunit gamma 7 [K04543]
GNG10 (2790): G protein subunit gamma 10 [K04545]
GNG11 (2791): G protein subunit gamma 11 [K04546]
GNGT1 (2792): G protein subunit gamma transducin 1 [K04548]
GNGT2 (2793): G protein subunit gamma transducin 2 [K04549]
GNRH1 (2796): gonadotropin releasing hormone 1 [K05252]
GNRH2 (2797): gonadotropin releasing hormone 2 [K05252]
GNRHR (2798): gonadotropin releasing hormone receptor [K04280]
PRLHR (2834): prolactin releasing hormone receptor [K04314]
MCHR1 (2847): melanin concentrating hormone receptor 1 [K04320]
GPER1 (2852): G protein-coupled estrogen receptor 1 [K04246]
MLNR (2862): motilin receptor [K05266]
GUCA2A (2980): guanylate cyclase activator 2A [K25556]
GUCA2B (2981): guanylate cyclase activator 2B [K25556]
GUCY2C (2984): guanylate cyclase 2C [K12320; EC 4.6.1.2]
SLC40A1 (30061): solute carrier family 40 member 1 [K14685]
HCRT (3060): hypocretin neuropeptide precursor [K05246]
HCRTR1 (3061): hypocretin receptor 1 [K04238]
HCRTR2 (3062): hypocretin receptor 2 [K04239]
IAPP (3375): islet amyloid polypeptide [K08039]
HEPHL1 (341208): hephaestin like 1 [K14735; EC 1.16.3.1]
IGF1 (3479): insulin like growth factor 1 [K05459]
IGF1R (3480): insulin like growth factor 1 receptor [K05087; EC 2.7.10.1]
IGF2 (3481): insulin like growth factor 2 [K13769]
INS (3630): insulin [K04526]
INSR (3643): insulin receptor [K04527; EC 2.7.10.1]
IRS1 (3667): insulin receptor substrate 1 [K16172]
ITGAV (3685): integrin subunit alpha V [K06487]
ITGB3 (3690): integrin subunit beta 3 [K06493]
JAK2 (3717): Janus kinase 2 [K04447; EC 2.7.10.2]
RHOA (387): ras homolog family member A [K04513]
LEP (3952): leptin [K05424]
LEPR (3953): leptin receptor [K05062]
LHB (3972): luteinizing hormone subunit beta [K08521]
LHCGR (3973): luteinizing hormone/choriogonadotropin receptor [K04248]
SMAD1 (4086): SMAD family member 1 [K04676]
SMAD4 (4089): SMAD family member 4 [K04501]
SMAD5 (4090): SMAD family member 5 [K16790]
SMAD9 (4093): SMAD family member 9 [K16791]
MC1R (4157): melanocortin 1 receptor [K04199]
MC2R (4158): melanocortin 2 receptor [K04200]
MC3R (4159): melanocortin 3 receptor [K04201]
MC4R (4160): melanocortin 4 receptor [K04202]
MC5R (4161): melanocortin 5 receptor [K04203]
MLN (4295): motilin [K05265]
MPL (4352): MPL proto-oncogene, thrombopoietin receptor [K05082]
NOS1 (4842): nitric oxide synthase 1 [K13240; EC 1.14.13.39]
NPPA (4878): natriuretic peptide A [K12334]
NPPB (4879): natriuretic peptide B [K12335]
NPPC (4880): natriuretic peptide C [K12336]
NPR1 (4881): natriuretic peptide receptor 1 [K12323; EC 4.6.1.2]
NPR2 (4882): natriuretic peptide receptor 2 [K12324; EC 4.6.1.2]
NPR3 (4883): natriuretic peptide receptor 3 [K12325]
OPRD1 (4985): opioid receptor delta 1 [K04213]
OPRK1 (4986): opioid receptor kappa 1 [K04214]
OPRL1 (4987): opioid related nociceptin receptor 1 [K04216]
OPRM1 (4988): opioid receptor mu 1 [K04215]
OXT (5020): oxytocin/neurophysin I prepropeptide [K05243]
OXTR (5021): oxytocin receptor [K04229]
PRLH (51052): prolactin releasing hormone [K05269]
ADIPOR1 (51094): adiponectin receptor 1 [K07297]
PDYN (5173): prodynorphin [K15840]
GHRL (51738): ghrelin and obestatin prepropeptide [K05254]
GNG13 (51764): G protein subunit gamma 13 [K04547]
PENK (5179): proenkephalin [K18832]
PIK3CA (5290): phosphatidylinositol-4,5-bisphosphate 3-kinase catalytic subunit alpha [K00922; EC 2.7.1.153]
PIK3CB (5291): phosphatidylinositol-4,5-bisphosphate 3-kinase catalytic subunit beta [K00922; EC 2.7.1.153]
PIK3CD (5293): phosphatidylinositol-4,5-bisphosphate 3-kinase catalytic subunit delta [K00922; EC 2.7.1.153]
PIK3R1 (5295): phosphoinositide-3-kinase regulatory subunit 1 [K02649]
PIK3R2 (5296): phosphoinositide-3-kinase regulatory subunit 2 [K02649]
PLCB2 (5330): phospholipase C beta 2 [K05858; EC 3.1.4.11]
PLCB3 (5331): phospholipase C beta 3 [K05858; EC 3.1.4.11]
PLCB4 (5332): phospholipase C beta 4 [K05858; EC 3.1.4.11]
PMCH (5367): pro-melanin concentrating hormone [K05229]
PNOC (5368): prepronociceptin [K25696]
SLCO1C1 (53919): solute carrier organic anion transporter family member 1C1 [K08747]
GNG2 (54331): G protein subunit gamma 2 [K07826]
POMC (5443): proopiomelanocortin [K05228]
AVP (551): arginine vasopressin [K05242]
AVPR1A (552): arginine vasopressin receptor 1A [K04226]
AVPR1B (553): arginine vasopressin receptor 1B [K04227]
AVPR2 (554): arginine vasopressin receptor 2 [K04228]
PRKACA (5566): protein kinase cAMP-activated catalytic subunit alpha [K04345; EC 2.7.11.11]
PRKACB (5567): protein kinase cAMP-activated catalytic subunit beta [K04345; EC 2.7.11.11]
PRKACG (5568): protein kinase cAMP-activated catalytic subunit gamma [K04345; EC 2.7.11.11]
PRKG1 (5592): protein kinase cGMP-dependent 1 [K07376; EC 2.7.11.12]
PRKG2 (5593): protein kinase cGMP-dependent 2 [K07376, K19477; EC 2.7.11.12, 2.7.11.12]
GNG12 (55970): G protein subunit gamma 12 [K04347]
PRL (5617): prolactin [K05439]
PRLR (5618): prolactin receptor [K05081]
PTH (5741): parathyroid hormone [K05261]
PTHLH (5744): parathyroid hormone like hormone [K22608]
PTH1R (5745): parathyroid hormone 1 receptor [K04585]
HAMP (57817): hepcidin antimicrobial peptide [K23106]
GNB4 (59345): G protein subunit beta 4 [K04538]
SLC16A2 (6567): solute carrier family 16 member 2 [K08231]
BMPR1A (657): bone morphogenetic protein receptor type 1A [K04673; EC 2.7.11.30]
BMPR1B (658): bone morphogenetic protein receptor type 1B [K13578; EC 2.7.11.30]
SRC (6714): SRC proto-oncogene, non-receptor tyrosine kinase [K05704; EC 2.7.10.2]
SST (6750): somatostatin [K05237]
SSTR1 (6751): somatostatin receptor 1 [K04217]
SSTR2 (6752): somatostatin receptor 2 [K04218]
SSTR3 (6753): somatostatin receptor 3 [K04219]
SSTR4 (6754): somatostatin receptor 4 [K04220]
SSTR5 (6755): somatostatin receptor 5 [K04221]
STAT3 (6774): signal transducer and activator of transcription 3 [K04692]
STAT5A (6776): signal transducer and activator of transcription 5A [K11223]
STAT5B (6777): signal transducer and activator of transcription 5B [K11224]
STK11 (6794): serine/threonine kinase 11 [K07298; EC 2.7.11.1]
THPO (7066): thrombopoietin [K06854]
THRA (7067): thyroid hormone receptor alpha [K05547]
THRB (7068): thyroid hormone receptor beta [K08362]
TRH (7200): thyrotropin releasing hormone [K05253]
TRHR (7201): thyrotropin releasing hormone receptor [K04282]
TSHB (7252): thyroid stimulating hormone subunit beta [K05251]
TSHR (7253): thyroid stimulating hormone receptor [K04249]
UCN (7349): urocortin [K23142]
VIP (7432): vasoactive intestinal peptide [K05264]
VIPR1 (7433): vasoactive intestinal peptide receptor 1 [K04589]
VIPR2 (7434): vasoactive intestinal peptide receptor 2 [K04590]
CALCA (796): calcitonin related polypeptide alpha [K12332]
ADIPOR2 (79602): adiponectin receptor 2 [K07297]
CALCB (797): calcitonin related polypeptide beta [K12332]
CALCR (799): calcitonin receptor [K04576]
MCHR2 (84539): melanin concentrating hormone receptor 2 [K05054]
IRS4 (8471): insulin receptor substrate 4 [K17446]
PIK3R3 (8503): phosphoinositide-3-kinase regulatory subunit 3 [K02649]
IRS2 (8660): insulin receptor substrate 2 [K07187]
CCK (885): cholecystokinin [K05226]
CCKAR (886): cholecystokinin A receptor [K04194]
CCKBR (887): cholecystokinin B receptor [K04195]
ACVR1 (90): activin A receptor type 1 [K04675; EC 2.7.11.30]
UCN2 (90226): urocortin 2 [K05257]
ADIPOQ (9370): adiponectin, C1Q and collagen domain containing [K07296]
GNG8 (94235): G protein subunit gamma 8 [K04544]
GNA14 (9630): G protein subunit alpha 14 [K04636]
HEPH (9843): hephaestin [K14735; EC 1.16.3.1]
